Curated chemical-gene interactions, Comparative Toxicogenomics Database
Organism: Rattus norvegicus

Interactions in context:
- the compound inhibits the reaction [Galactosamine results in increased expression of ACTA2 protein] (PMID 27836788)
- the compound inhibits the reaction [Galactosamine results in increased expression of ATM protein] (PMID 24565947)
- the compound inhibits the reaction [Galactosamine results in increased expression of BAX mRNA] (PMID 24565947)
- the compound inhibits the reaction [Galactosamine results in decreased expression of BCL2 mRNA] (PMID 24565947)
- the compound inhibits the reaction [Galactosamine results in increased expression of CASP3 mRNA] (PMID 24565947)
- the compound inhibits the reaction [Galactosamine results in decreased activity of CAT protein] (PMID 27836788)
- the compound inhibits the reaction [Galactosamine results in increased expression of GPT protein] (PMID 24565947)
- the compound inhibits the reaction [Galactosamine results in increased expression of IL6 mRNA] (PMID 27836788)
- the compound inhibits the reaction [Galactosamine results in increased expression of TGFB1 protein] (PMID 27836788)
- the compound inhibits the reaction [Galactosamine results in increased expression of TNF mRNA] (PMID 27836788)
- the compound inhibits the reaction [Galactosamine results in increased expression of TNF protein] (PMID 24565947)

Effects on cell and tissue processes:
- the compound inhibits the reaction [Galactosamine results in increased apoptotic process], in Liver (PMID 27836788)
- the compound inhibits the reaction [Galactosamine results in decreased glutathione biosynthetic process], in Liver (PMID 24565947)
- the compound inhibits the reaction [Galactosamine results in increased inflammatory response], in Liver (PMID 27836788)
- the compound inhibits the reaction [Galactosamine results in increased lipid catabolic process], in Liver (PMID 24565947, 27836788)
- the compound inhibits the reaction [Galactosamine results in decreased superoxide dismutase activity], in Liver (PMID 27836788)

Compound: glycine propionyl carnitine (MeSH C000588486)
